PRICKLE4 (Homo sapiens): relations recorded in Comparative Toxicogenomics Database
Gene-to-gene relations here were derived automatically, often by joining two papers through a shared chemical. They need not mean that one gene acts on the other.

PRICKLE4 has its state changed by AQP7 [PMID 11972053, 32406909]; AQP9 [PMID 11972053, 19341753, 32406909]; AS3MT [PMID 28537708, 32406909]; CTSL [PMID 23968587, 32406909]; GSTO1 [PMID 16930657, 32406909]; PNP [PMID 12928150, 19248796, 32406909]; SLCO1B1 [PMID 16479312, 32406909].
PRICKLE4 is affected by CD437 [PMID 12958071]; N(alpha)-methyl-L-tryptophan [PMID 31054353]; aflatoxin B1 [PMID 27153756]; arsenite(3-) [PMID 32406909]; chloropicrin [PMID 26352163]; cisplatin [PMID 27392435]; ozone [PMID 35430440]; tris(2-butoxyethyl) phosphate [PMID 29024780]; tunicamycin [PMID 22378314].
PRICKLE4 is in a complex with G3BP1.